Abcc1 mouse PMID:26908299
Organism: Mus musculus
Type: Gene Ontology causal activity model

Steps, upstream to downstream:
1. activity of Abcc1 [mutant phenotype: PMID 26908299]
   is causally upstream of or within step 2 (superoxide anion generation) [mutant phenotype: PMID 26908299]

2. superoxide anion generation
   occurs in: aorta [PMID 26908299]

3. activity of Abcc1 [mutant phenotype: PMID 26908299]
   is causally upstream of or within step 4 (hydrogen peroxide biosynthetic process) [mutant phenotype: PMID 26908299]

4. hydrogen peroxide biosynthetic process
   occurs in: aorta [PMID 26908299]

5. activity of Abcc1 [mutant phenotype: PMID 26908299]
   is causally upstream of or within step 6 (glutathione metabolic process) [mutant phenotype: PMID 26908299]

6. glutathione metabolic process
   occurs in: aorta [PMID 26908299]

7. activity of Abcc1 [mutant phenotype: PMID 26908299]
   is causally upstream of or within step 8 (blood vessel diameter maintenance) [mutant phenotype: PMID 26908299]

8. blood vessel diameter maintenance
   occurs in: aorta [PMID 26908299]

Gene products: Abcc1